MNXR167149: ethanolaminephosphotransferase

Reaction: CMP + a 1-O-(1Z-alkenyl)-2-acyl-sn-glycero-3-phosphoethanolamine + H(+) = CDP-ethanolamine + a 1-O-(1Z-alkenyl)-2-acyl-sn-glycerol
Mass and charge balanced.
Compounds:
- CMP (MNXM1103302; chebi:60377), C9H12N3O8P, charge -2, SMILES NC1=NC(=O)N([C@@H]2O[C@H](COP(=O)([O-])[O-])[C@@H](O)[C@H]2O)C=C1
- a 1-O-(1Z-alkenyl)-2-acyl-sn-glycero-3-phosphoethanolamine (MNXM1516; chebi:77290), C8H14NO7P*2, charge 0, SMILES [*]/C=C\OC[C@H](COP(=O)([O-])OCC[NH3+])OC([*])=O
- H(+) (MNXM1; mnx:PROTON), H, charge 1, SMILES [H+]
- CDP-ethanolamine (MNXM1103456; chebi:57876), C11H19N4O11P2, charge -1, SMILES NC1=NC(=O)N([C@@H]2O[C@H](COP(=O)([O-])OP(=O)([O-])OCC[NH3+])[C@@H](O)[C@H]2O)C=C1
- a 1-O-(1Z-alkenyl)-2-acyl-sn-glycerol (MNXM1107165; chebi:77296), C6H8O4*2, charge 0, SMILES [*]/C=C\OC[C@H](CO)OC([*])=O
EC numbers: 2.7.8.1 (ethanolaminephosphotransferase)

The same reaction in each source database:
- Rhea 36215: a 1-O-(1Z-alkenyl)-2-acyl-sn-glycerol + CDP-ethanolamine = a 1-O-(1Z-alkenyl)-2-acyl-sn-glycero-3-phosphoethanolamine + CMP + H(+)
